One subsystem of iHN637, a genome-scale metabolic model of Clostridium ljungdahlii DSM 13528: 7 reactions and 7 genes.

- Alpha-L-Arabinan (3 subunits) + 2 H2O → 3 L-Arabinose in the extracellular space. Alpha-N-arabinofuranosidase, encoded by CLJU_RS00605.
- L-Arabinose ⇌ L-Ribulose in the cytosol. L-arabinose isomerase (EC 5.3.1.4, 5.3.1.5), encoded by CLJU_RS00585.
- ATP + L-Ribulose → ADP + H+ + L-Ribulose 5-phosphate in the cytosol. L-ribulokinase (L-ribulose) (EC 2.7.1.16), encoded by CLJU_RS00595.
- L-Ribulose 5-phosphate ⇌ D-Xylulose 5-phosphate in the cytosol. L-ribulose-phosphate 4-epimerase (EC 5.1.3.4), encoded by araD [CLJU_RS00590].
- ATP + D-Ribose → ADP + H+ + Alpha-D-Ribose 5-phosphate in the cytosol. Ribokinase (EC 2.7.1.15), no gene assigned.
- D-Xylose ⇌ D-Xylulose in the cytosol. Xylose isomerase (EC 5.3.1.5), encoded by CLJU_RS08960.
- ATP + D-Xylulose → ADP + H+ + D-Xylulose 5-phosphate in the cytosol. Xylulokinase (EC 2.7.1.17), encoded by CLJU_RS05675 or CLJU_RS08965.

Genes: CLJU_RS00605, CLJU_RS00585, CLJU_RS00595, araD, CLJU_RS08960, CLJU_RS05675, CLJU_RS08965

Subsystem: Pentose and Glucuronate Interconversions